Hepcidin expression via bone morphogenic protein (BMP)-SMAD signaling pathway in hepatocytes
General Aspects of Metal Ions as Signaling Agents in Health and Disease. Karolina Krzywoszyńska, et al. Biomolecules. 2020 Oct;10(10):1417. PMC7600656, F5

Hepcidin expression via bone morphogenic protein (BMP)-SMAD signaling pathway in hepatocytes. High iron concentration in plasma increases transferrin saturation, which results in homeostatic iron regulator protein (HFE) detachment from the transferrin receptor (TFRC)/HFE complex, then its interaction with ALK3 (BMP receptor), which leads to increased expression of ALK3 and activation of the BMP-SMAD signaling pathway. High plasma iron also causes stabilization of TFR2, which is associated with HFE, and may also interact with ALK3 (but this is not confirmed). Hemojuvelin (HJV) is a co-receptor for BMP, and TMPRSS6 protein cleaves HJV acting as an inhibitor of HJV expression.

Text mining of the figure suggests these Homo sapiens genes: TFRC, TFR2, TMPRSS6, SMAD5, SMAD1, SMAD4, HFE
